FMR1 (fragile X messenger ribonucleoprotein 1)
Homo sapiens, CollecTRI2

Regulator class: candidate transcription cofactor
Content: signed links from curated resources and from text mining of abstracts (ExTRI2); counts in brackets are statements of an increase or a decrease

Activated targets (55):
- ELN (elastin): ExTRI2; PMID 34193467
- KCND2 (potassium voltage-gated channel subfamily D member 2): ExTRI2 (2 up, 1 down); PMID 27147118, 22099464, 21490210
- EGFR (epidermal growth factor receptor): ExTRI2 (2 up, 0 down); PMID 36347844
- ZFYVE27 (zinc finger FYVE-type containing 27): ExTRI2; PMID 28257890
- AUTS2 (activator of transcription and developmental regulator AUTS2): ExTRI2; PMID 35731217
- GRM1 (glutamate metabotropic receptor 1): ExTRI2; PMID 20410124
- RELN (reelin): ExTRI2; PMID 35863501
- FOS (Fos proto-oncogene, AP-1 transcription factor subunit): ExTRI2 (3 up, 1 down); PMID 21262808, 15530658, 37542065
- SOD1 (superoxide dismutase 1): ExTRI2; PMID 19166269
- GRM5 (glutamate metabotropic receptor 5): ExTRI2 (5 up, 2 down); PMID 33785412, 30969437, 35701158, 32958647, 18093519, 23396537, 21547712, 35326270 and 3 more
- PSMB5 (proteasome 20S subunit beta 5): ExTRI2; PMID 35617426
- MAP2K7 (mitogen-activated protein kinase kinase 7): ExTRI2; PMID 27683117
- SIRT1 (sirtuin 1): ExTRI2; PMID 22584570
- SLC6A4 (solute carrier family 6 member 4): ExTRI2; PMID 24904293
- GYPC (glycophorin C (Gerbich blood group)): ExTRI2; PMID 18589395
- IL10 (interleukin 10): ExTRI2; PMID 23062006
- CNR1 (cannabinoid receptor 1): ExTRI2; PMID 29486555
- RGS4 (regulator of G protein signaling 4): ExTRI2 (3 up, 0 down); PMID 15661377
- PRKCE (protein kinase C epsilon): ExTRI2; PMID 33359697
- FGF5 (fibroblast growth factor 5): Pavlidis2021; PMID 27664080
- RAB3A (RAB3A, member RAS oncogene family): ExTRI2; PMID 20495672
- GLUL (glutamate-ammonia ligase): ExTRI2; PMID 36067823
- SPARC (secreted protein acidic and cysteine rich): ExTRI2; PMID 28900386
- HCN4 (hyperpolarization activated cyclic nucleotide gated potassium channel 4): ExTRI2; PMID 35002623
- NOS1 (nitric oxide synthase 1): ExTRI2 (3 up, 0 down); PMID 23033162
- THBS1 (thrombospondin 1): ExTRI2; PMID 27485117
- PVALB (parvalbumin): ExTRI2 (2 up, 1 down); PMID 31364704, 31326533, 29040407, 37451263, 35768828, 31698054
- NPAS2 (neuronal PAS domain protein 2): ExTRI2; PMID 18589395
- FGF8 (fibroblast growth factor 8): Pavlidis2021; PMID 27664080
- IGF2 (insulin like growth factor 2): ExTRI2; PMID 28352664
- PCNA (proliferating cell nuclear antigen): ExTRI2; PMID 34238354
- COMT (catechol-O-methyltransferase): ExTRI2 (2 up, 0 down); PMID 37684514
- MIR510 (microRNA 510): ExTRI2; PMID 30160796
- MAOB (monoamine oxidase B): ExTRI2; PMID 27517961
- MIR383 (microRNA 383): ExTRI2; PMID 23640459
- PDHA1 (pyruvate dehydrogenase E1 subunit alpha 1): ExTRI2 (2 up, 0 down); PMID 37056926
- TNF (tumor necrosis factor): ExTRI2 (3 up, 1 down); PMID 28915148, 34338322, 32987062
- MIR125A (microRNA 125a): ExTRI2 (2 up, 0 down); PMID 35530178, 21658607
- GRIA1 (glutamate ionotropic receptor AMPA type subunit 1): ExTRI2 (4 up, 0 down); PMID 26051932, 11860268, 24336735, 25611593
- GABRG1 (gamma-aminobutyric acid type A receptor subunit gamma1): ExTRI2; PMID 25432637, 18787232
- TH (tyrosine hydroxylase): ExTRI2; PMID 32778145
- DGKK (diacylglycerol kinase kappa): ExTRI2; PMID 35373916, 27233938
- DGKB (diacylglycerol kinase beta): ExTRI2; PMID 27233938
- ADCY1 (adenylate cyclase 1): ExTRI2; PMID 33243040
- SLC1A2 (solute carrier family 1 member 2): ExTRI2 (6 up, 0 down); PMID 23396537, 27383586, 35701158
- ATF4 (activating transcription factor 4): ExTRI2; PMID 35319067
- CLSTN1 (calsyntenin 1): ExTRI2; PMID 31680833
- DROSHA (drosha ribonuclease III): ExTRI2 (2 up, 0 down); PMID 26993298
- JAKMIP1 (janus kinase and microtubule interacting protein 1): ExTRI2; PMID 17519220
- GRIK1 (glutamate ionotropic receptor kainate type subunit 1): ExTRI2; PMID 30241548
- BMAL1 (basic helix-loop-helix ARNT like 1): ExTRI2; PMID 18589395
- MBNL1 (muscleblind like splicing regulator 1): ExTRI2; PMID 38048343
- RGS2 (regulator of G protein signaling 2): ExTRI2; PMID 15661377
- POMC (proopiomelanocortin): ExTRI2 (2 up, 0 down); PMID 37542065, 10554181
- RHO (rhodopsin): ExTRI2; PMID 25153086

Repressed targets (80):
- ABAT (4-aminobutyrate aminotransferase): ExTRI2; PMID 27517961
- ACHE (acetylcholinesterase (Yt blood group)): ExTRI2; PMID 27316341
- AGRP (agouti related neuropeptide): ExTRI2 (1 up, 2 down); PMID 32927026
- AKT1 (AKT serine/threonine kinase 1): ExTRI2 (1 up, 1 down); PMID 22817682, 30186407, 35456004
- AMH (anti-Mullerian hormone): ExTRI2 (1 up, 1 down); PMID 34238973, 24938362, 21576079, 26209748, 18310677
- APP (amyloid beta precursor protein): ExTRI2 (1 up, 2 down); PMID 25956630, 28203608, 27664080, 25452762, 23803181, 22046307, 24886239
- ARC (activity regulated cytoskeleton associated protein): ExTRI2 (0 up, 2 down); PMID 34133054, 22539853, 37354970
- ASCL1 (achaete-scute family bHLH transcription factor 1): ExTRI2, Pavlidis2021 (0 up, 2 down); PMID 27664080
- BAX (BCL2 associated X, apoptosis regulator): ExTRI2; PMID 30186407
- BCL2L1 (BCL2 like 1): ExTRI2 (1 up, 1 down); PMID 21314987, 23900139
- BDNF (brain derived neurotrophic factor): ExTRI2 (3 up, 2 down); PMID 22435671, 31838149, 24904293, 12460560, 21047554
- BMPR2 (bone morphogenetic protein receptor type 2): ExTRI2; PMID 27273096
- CACNA1E (calcium voltage-gated channel subunit alpha1 E): ExTRI2; PMID 31350260
- CASP3 (caspase 3): ExTRI2; PMID 30186407
- CCL7 (C-C motif chemokine ligand 7): ExTRI2; PMID 36395212
- CCND1 (cyclin D1): ExTRI2; PMID 25376939
- CDK4 (cyclin dependent kinase 4): ExTRI2; PMID 20386739, 25376939, 23640459
- CSPG4 (chondroitin sulfate proteoglycan 4): ExTRI2; PMID 23740941
- CYBB (cytochrome b-245 beta chain): ExTRI2; PMID 33785420
- DLG4 (discs large MAGUK scaffold protein 4): ExTRI2 (4 up, 7 down); PMID 17417632, 35530178, 21092061, 26109663, 31118285, 20457613, 17507556, 25406362 and 7 more
- DLGAP3 (DLG associated protein 3): ExTRI2 (1 up, 1 down); PMID 20457613, 18474609
- DSTN (destrin, actin depolymerizing factor): ExTRI2; PMID 15703194
- EEF1A2 (eukaryotic translation elongation factor 1 alpha 2): ExTRI2; PMID 12594214
- ENO1 (enolase 1): ExTRI2; PMID 24413993
- FCF1 (FCF1 rRNA-processing protein): ExTRI2; PMID 32275741
- FOSB (FosB proto-oncogene, AP-1 transcription factor subunit): ExTRI2 (0 up, 3 down); PMID 23630463
- FSHB (follicle stimulating hormone subunit beta): ExTRI2; PMID 8090646
- FXR1 (FMR1 autosomal homolog 1): ExTRI2; PMID 21957233
- GFAP (glial fibrillary acidic protein): ExTRI2 (1 up, 2 down); PMID 26516618, 30072797
- GLS (glutaminase): ExTRI2; PMID 27517961
- GNRH1 (gonadotropin releasing hormone 1): ExTRI2 (0 up, 2 down); PMID 36909303, 8090646
- GRIA2 (glutamate ionotropic receptor AMPA type subunit 2): ExTRI2 (0 up, 2 down); PMID 33343326, 35675768
- GRIN1 (glutamate ionotropic receptor NMDA type subunit 1): ExTRI2 (1 up, 2 down); PMID 8090646, 30705620, 33343326
- GRIN2A (glutamate ionotropic receptor NMDA type subunit 2A): ExTRI2; PMID 20159450
- GRIN2B (glutamate ionotropic receptor NMDA type subunit 2B): ExTRI2 (1 up, 1 down); PMID 33243040, 27147118
- GRM8 (glutamate metabotropic receptor 8): ExTRI2; PMID 22539853
- GRN (granulin precursor): ExTRI2 (1 up, 4 down); PMID 37416094, 29096020
- GSK3B (glycogen synthase kinase 3 beta): ExTRI2 (0 up, 4 down); PMID 20386739, 34827397, 22053151, 20300527, 35456004
- HCN1 (hyperpolarization activated cyclic nucleotide gated potassium channel 1): ExTRI2 (1 up, 1 down); PMID 22662315, 35002623
- HOXB8 (homeobox B8): ExTRI2 (0 up, 2 down); PMID 24727796
- ICAM5 (intercellular adhesion molecule 5): ExTRI2 (0 up, 2 down); PMID 31882402, 31680833
- IL1B (interleukin 1 beta): ExTRI2; PMID 31838149
- IL33 (interleukin 33): ExTRI2; PMID 36395212
- IL6 (interleukin 6): ExTRI2 (3 up, 3 down); PMID 34338322, 30123107, 28915148, 31838149
- KCNAB2 (potassium voltage-gated channel subfamily A regulatory beta subunit 2): ExTRI2; PMID 37551886
- LIF (LIF interleukin 6 family cytokine): ExTRI2; PMID 26516618
- MAP1B (microtubule associated protein 1B): ExTRI2 (2 up, 3 down); PMID 28073926, 17687394, 32927026, 36945472, 16631377, 37365192, 26711345, 36191829 and 3 more
- MAPK8 (mitogen-activated protein kinase 8): ExTRI2; PMID 24047560
- MBP (myelin basic protein): ExTRI2; PMID 23891804, 14613971
- MDM2 (MDM2 proto-oncogene): ExTRI2 (1 up, 1 down); PMID 35549943, 34303799
- MECP2 (methyl-CpG binding protein 2): ExTRI2 (0 up, 3 down); PMID 33084871
- MMP9 (matrix metallopeptidase 9): ExTRI2 (1 up, 7 down); PMID 31128097, 28623238, 26850918, 23824974, 31364704, 18835858, 29040407, 34193467 and 2 more
- NEUROD1 (neuronal differentiation 1): ExTRI2 (0 up, 2 down); PMID 24338128
- NOL3 (nucleolar protein 3): ExTRI2 (1 up, 4 down); PMID 22539853
- NOS2 (nitric oxide synthase 2): ExTRI2 (1 up, 1 down); PMID 22774600
- NRXN3 (neurexin 3): ExTRI2 (1 up, 1 down); PMID 26235839
- NTF3 (neurotrophin 3): ExTRI2; PMID 23300470
- NTRK2 (neurotrophic receptor tyrosine kinase 2): ExTRI2, Pavlidis2021 (1 up, 1 down); PMID 27664080, 21047554
- NXF1 (nuclear RNA export factor 1): ExTRI2; PMID 17548835
- OLIG2 (oligodendrocyte transcription factor 2): ExTRI2; PMID 31200759
- P2RY2 (purinergic receptor P2Y2): ExTRI2; PMID 33754385
- PDE2A (phosphodiesterase 2A): ExTRI2 (0 up, 2 down); PMID 30137253, 35338117
- PIK3CB (phosphatidylinositol-4,5-bisphosphate 3-kinase catalytic subunit beta): ExTRI2 (0 up, 2 down); PMID 22207187, 25921527, 20702695, 25224527
- PKP4 (plakophilin 4): ExTRI2 (0 up, 2 down); PMID 24062571
- PLAT (plasminogen activator, tissue type): ExTRI2; PMID 24478370
- PROS1 (protein S): ExTRI2; PMID 36395212
- RAC1 (Rac family small GTPase 1): ExTRI2 (0 up, 2 down); PMID 25956630, 21645877, 23803181, 29128904
- RELA (RELA proto-oncogene, NF-kB subunit): ExTRI2; PMID 26788253
- RIPK1 (receptor interacting serine/threonine kinase 1): ExTRI2; PMID 33091622
- RNF123 (ring finger protein 123): ExTRI2; PMID 35549943
- RPS6KB1 (ribosomal protein S6 kinase B1): ExTRI2 (1 up, 1 down); PMID 26239490, 35248053
- S100B (S100 calcium binding protein B): ExTRI2; PMID 26516618
- SLC32A1 (solute carrier family 32 member 1): ExTRI2 (0 up, 2 down); PMID 25679778, 29291238, 36067267
- SLITRK2 (SLIT and NTRK like family member 2): ExTRI2; PMID 35222660
- SLITRK4 (SLIT and NTRK like family member 4): ExTRI2; PMID 35222660
- SPARCL1 (SPARC like 1): ExTRI2 (1 up, 2 down); PMID 28900386
- TJP3 (tight junction protein 3): ExTRI2; PMID 36858183
- TNC (tenascin C): ExTRI2 (0 up, 2 down); PMID 30123107
- TNFRSF1B (TNF receptor superfamily member 1B): ExTRI2 (0 up, 2 down); PMID 26516618
- XIAP (X-linked inhibitor of apoptosis): ExTRI2; PMID 30186407

Targets with no sign in the literature, given a positive sign by the database's default rules (73):
- ACTB (actin beta): ExTRI2; PMID 36191829
- ADAM9 (ADAM metallopeptidase domain 9): ExTRI2; PMID 32612155
- ADORA2A (adenosine A2a receptor): ExTRI2; PMID 33547274
- AFF2 (ALF transcription elongation factor 2): ExTRI2; PMID 9415473
- AGAP2 (ArfGAP with GTPase domain, ankyrin repeat and PH domain 2): ExTRI2; PMID 20071534, 32612155
- AGO2 (argonaute RISC catalytic component 2): ExTRI2; PMID 24727796
- APC (APC regulator of Wnt signaling pathway): ExTRI2; PMID 36191829
- ARF6 (ARF GTPase 6): ExTRI2; PMID 33125726
- BEX1 (brain expressed X-linked 1): ExTRI2; PMID 32552710
- BRD4 (bromodomain containing 4): ExTRI2; PMID 28823556
- CA1 (carbonic anhydrase 1): ExTRI2; PMID 29775702
- CACNA1B (calcium voltage-gated channel subunit alpha1 B): ExTRI2; PMID 24709664, 31991246
- CALB1 (calbindin 1): ExTRI2; PMID 21491426
- CALM1 (calmodulin 1): ExTRI2; PMID 26711345
- CAV1 (caveolin 1): ExTRI2; PMID 25611593
- CDH1 (cadherin 1): ExTRI2; PMID 24092663
- CDH2 (cadherin 2): ExTRI2; PMID 25402856
- CDK5 (cyclin dependent kinase 5): ExTRI2; PMID 32269714
- CELSR2 (cadherin EGF LAG seven-pass G-type receptor 2): ExTRI2; PMID 36191829
- CFL1 (cofilin 1): ExTRI2; PMID 36191829
- CHD2 (chromodomain helicase DNA binding protein 2): ExTRI2; PMID 34413513
- CTTN (cortactin): ExTRI2; PMID 34017076, 22623686
- CYFIP1 (cytoplasmic FMR1 interacting protein 1): ExTRI2; PMID 17519220
- CYFIP2 (cytoplasmic FMR1 interacting protein 2): ExTRI2; PMID 22268788, 25432536
- DDN (dendrin): ExTRI2; PMID 9512393
- DICER1 (dicer 1, ribonuclease III): ExTRI2; PMID 34847178
- FOXP2 (forkhead box P2): ExTRI2; PMID 35783275
- G3BP1 (G3BP stress granule assembly factor 1): ExTRI2; PMID 10331605
- GABRA2 (gamma-aminobutyric acid type A receptor subunit alpha2): ExTRI2; PMID 32528248
- GABRG2 (gamma-aminobutyric acid type A receptor subunit gamma2): ExTRI2; PMID 34223875
- GPR155 (G protein-coupled receptor 155): ExTRI2; PMID 17519220
- GRK4 (G protein-coupled receptor kinase 4): ExTRI2; PMID 26250109
- HNF4A (hepatocyte nuclear factor 4 alpha): ExTRI2; PMID 34654723
- HOMER1 (homer scaffold protein 1): ExTRI2; PMID 25956630, 23803181
- HOXA10 (homeobox A10): ExTRI2; PMID 36588458
- IDS (iduronate 2-sulfatase): ExTRI2; PMID 8325651
- IGHMBP2 (immunoglobulin mu DNA binding protein 2): ExTRI2; PMID 20071534
- KCNC1 (potassium voltage-gated channel subfamily C member 1): ExTRI2; PMID 30936239
- KCNIP3 (potassium voltage-gated channel interacting protein 3): ExTRI2; PMID 27147118
- KCNMA1 (potassium calcium-activated channel subfamily M alpha 1): ExTRI2; PMID 25079250
- KCNT1 (potassium sodium-activated channel subfamily T member 1): ExTRI2; PMID 20512134
- LEPR (leptin receptor): ExTRI2; PMID 35783275
- LRP1 (LDL receptor related protein 1): ExTRI2; PMID 31094488
- MAP2 (microtubule associated protein 2): ExTRI2; PMID 9512393
- MYF5 (myogenic factor 5): ExTRI2; PMID 28882193
- NR3C1 (nuclear receptor subfamily 3 group C member 1): ExTRI2; PMID 16621323, 14994289
- PCDH10 (protocadherin 10): ExTRI2; PMID 23260144
- PIK3R1 (phosphoinositide-3-kinase regulatory subunit 1): ExTRI2; PMID 20071534
- PNN (pinin, desmosome associated protein): ExTRI2; PMID 31364704
- PPP2CA (protein phosphatase 2 catalytic subunit alpha): ExTRI2; PMID 31206965
- PRICKLE2 (prickle planar cell polarity protein 2): ExTRI2; PMID 36191829
- PSEN1 (presenilin 1): ExTRI2; PMID 32612155
- PTPN5 (protein tyrosine phosphatase non-receptor type 5): ExTRI2; PMID 25956630, 23803181
- RACK1 (receptor for activated C kinase 1): ExTRI2; PMID 37820724
- RBM14 (RNA binding motif protein 14): ExTRI2; PMID 28257890
- SEMA3F (semaphorin 3F): ExTRI2; PMID 17693432
- SHANK1 (SH3 and multiple ankyrin repeat domains 1): ExTRI2; PMID 25692235, 19640847
- SHANK2 (SH3 and multiple ankyrin repeat domains 2): ExTRI2; PMID 34259631
- SHANK3 (SH3 and multiple ankyrin repeat domains 3): ExTRI2; PMID 33276083
- SLC17A7 (solute carrier family 17 member 7): ExTRI2; PMID 36067267
- SMNDC1 (survival motor neuron domain containing 1): ExTRI2; PMID 28612854
- SOD2 (superoxide dismutase 2): ExTRI2; PMID 31919630
- STAT3 (signal transducer and activator of transcription 3): ExTRI2; PMID 33972660
- SYNGAP1 (synaptic Ras GTPase activating protein 1): ExTRI2; PMID 36030255
- SYT1 (synaptotagmin 1): ExTRI2; PMID 36067267, 32269714
- SYT17 (synaptotagmin 17): ExTRI2; PMID 26427907
- SYT2 (synaptotagmin 2): ExTRI2; PMID 36067267
- TNFSF10 (TNF superfamily member 10): ExTRI2; PMID 35783275
- TUBB3 (tubulin beta 3 class III): ExTRI2; PMID 36191829
- TXNRD1 (thioredoxin reductase 1): ExTRI2; PMID 18163424
- VIM (vimentin): ExTRI2; PMID 24092663
- VIP (vasoactive intestinal peptide): ExTRI2; PMID 37816596, 36711901
- YTHDF2 (YTH N6-methyladenosine RNA binding protein F2): ExTRI2; PMID 30107516
